N-end rule pathway II (prokaryotic) (MetaCyc pathway; reactions matched in BKMS-react)

- aspartate/glutamate leucyltransferase (EC 2.3.2.29): L-leucyl-[tRNALeu] + N-terminal L-glutamyl-[protein] = [protein] N-terminal L-leucyl-L-glutamate + tRNALeu + H+
   note: natural substrates, nucleotide, protein
   ids: MetaCyc RXN-17898
- aspartate/glutamate leucyltransferase (EC 2.3.2.29): L-leucyl-[tRNALeu] + N-terminal L-aspartyl-[protein] = [protein] N-terminal L-leucyl-L-aspartate + tRNALeu + H+
   note: natural substrates, nucleotide, protein
   ids: MetaCyc RXN-17899
Gene names in square brackets are Swiss-Prot proteins with that EC number.